MNXR164559: reaction in the MetaNetX namespace

Reaction: ethanol + H(+) + N-propanoyl-gamma-L-glutamyl-L-orornithine-delta-lactam = glorin + H2O
Mass and charge balanced.
Compounds:
- ethanol (MNXM1108092; chebi:16236), C2H6O, charge 0, SMILES CCO
- H(+) (MNXM1; mnx:PROTON), H, charge 1, SMILES [H+]
- N-propanoyl-gamma-L-glutamyl-L-orornithine-delta-lactam (MNXM819189; metacycM:CPD-21646), C13H20N3O5, charge -1, SMILES CCC(=O)N[C@@H](CCC(=O)N[C@H]1CCCNC1=O)C(=O)[O-]
- glorin (MNXM819188; metacycM:CPD-21645), C15H25N3O5, charge 0, SMILES CCOC(=O)[C@H](CCC(=O)N[C@H]1CCCNC1=O)NC(=O)CC
- H2O (WATER; mnx:WATER), H2O, charge 0, SMILES [H]O[H]

The same reaction in each source database:
- MetaCyc RXN-20038: glorin + H2O => N-propanoyl-gamma-L-glutamyl-L-orornithine-delta-lactam + ethanol + H+
